EC 1.3.8.4, isovaleryl-CoA dehydrogenase (SABIO-RK enzyme)
Other names: 3-methylbutanoyl-CoA:acceptor oxidoreductase; isovaleryl-coenzyme A dehydrogenase; isovaleroyl-coenzyme A dehydrogenase; 3-methylbutanoyl-CoA:(acceptor) oxidoreductase
Class: Oxidoreductases > Acting on the CH-CH group of donors > With a flavin as acceptor

Reactions measured:
- FAD + Propanoyl-CoA <-> Acryloyl-CoA + FADH2
- FAD + Butanoyl-CoA <-> Crotonoyl-CoA + FADH2
- FAD + 2-Methylbutanoyl-CoA <-> FADH2 + 2-Methylbut-2-enoyl-CoA
- FAD + Hexanoyl-CoA <-> FADH2 + trans-Hex-2-enoyl-CoA
- FAD + Pentanoyl-CoA <-> FADH2 + trans-Pent-2-enoyl-CoA
- FAD + 3-Methylbutanoyl-CoA <-> FADH2 + 3-Methylcrotonyl-CoA
- 3-Methylbutanoyl-CoA + Acceptor <-> 3-Methylcrotonyl-CoA + Reduced acceptor
- 3-Methylbutanoyl-CoA + Electron-transferring flavoprotein <-> CO2 + 3-Methylcrotonyl-CoA + Reduced electron-transferring flavoprotein
- 2-Methylpropanoyl-CoA + Electron-transferring flavoprotein <-> 2-Methylprop-2-enoyl-CoA + Reduced electron-transferring flavoprotein